# glycerol acylhydrolase
KEGG reaction R01350

Equation:
Glycerol + Fatty acid <=> Triacylglycerol

Compounds:
* Glycerol (C00116, C3H8O3)
* Fatty acid (C00162, CHO2R)
* Triacylglycerol (C00422, C6H5O6R3)

Substrate-product pairs:
* Fatty acid / Triacylglycerol (RC00020)
* Glycerol / Triacylglycerol (RC00142)

Pathways:
* Glycerolipid metabolism (map00561)
* Biosynthesis of secondary metabolites (map01110)

Enzymes:
* lipoprotein lipase (EC 3.1.1.34)

Orthologs:
* lipoprotein lipase (LPL, K01059): human LPL
